D-ribose degradation in Maridesulfovibrio salexigens (strain ATCC 14822 / DSM 2638 / NCIMB 8403 / VKM B-1763) (Desulfovibrio salexigens)

Class: Carbohydrate metabolism

Sub-pathway: D-ribose 5-phosphate from beta-D-ribopyranose
Step 1 of 2: D-ribose pyranase, gene rbsD (Desal_2553), UniProt C6BY79, EC 5.4.99.62
  beta-D-ribopyranose = beta-D-ribofuranose [RHEA:25432]
  Location: Cytoplasm
  Evidence for the pathway: by sequence model
